Gluconic acid/Gluconate metabolism in an organism that the file does not name
Subsystem of OptFlux repository model iWV1314, a genome-scale metabolic model of an organism that the file does not name. It holds 8 reactions and 4 genes.

- FAD_C27H33N9O15P2 [mitochondria] + D-glucose_C6H12O6 [cytosol] -> FADH2_C27H35N9O15P2 [mitochondria] + D-glucono-1,5-lactone_C6H10O6 [cytosol]. Glucose dehydrogenase (EC 1.1.99.10), no gene assigned.
- oxygen + beta-D-glucose_C6H12O6 <-> D-glucono-1,5-lactone_C6H10O6 + hydrogen peroxide_H2O2 in the cytosol. Glucose oxidase (EC 1.1.3.4), encoded by AO090005000449.
- H2O_H2O + D-glucono-1,5-lactone_C6H10O6 -> D-gluconate_C6H12O7 in the cytosol. Gluconolactonase (EC 3.1.1.17), encoded by AO090124000002.
- H2O_H2O + D-glucono-1,5-lactone_C6H10O6 -> D-gluconate_C6H12O7 in the cytosol. Gluconolactonase (EC 3.1.1.17), encoded by AO090701000487.
- oxygen + beta-D-glucose_C6H12O6 <-> hydrogen peroxide_H2O2 + D-glucono-1,5-lactone_C6H10O6 in the extracellular. Glucose oxidase (EC 1.1.3.4), encoded by AO090103000214.
- D-glucono-1,5-lactone_C6H10O6 + H2O_H2O -> D-gluconate_C6H12O7 in the extracellular. Gluconolactonase (EC 3.1.1.17), encoded by AO090701000487.
- D-glucono-1,5-lactone_C6H10O6 + H2O_H2O -> D-gluconate_C6H12O7 in the extracellular. Gluconolactonase (EC 3.1.1.17), encoded by AO090124000002.
- H2O_H2O + D-galactono-1,4-lactone_C6H10O6 <-> D-galactonate_C6H12O7 in the cytosol. 1,4-lactonase (EC 3.1.1.25), no gene assigned.